MAGEF1-NSMCE1 complex
Homo sapiens, CORUM

Synonyms: MAGEF1-NSE1 complex
Functions: ubiquitin ligase complex
Disease: MAGEF1 is highly expressed in colorectal, ovarian, breast, cervical cancer; melanoma and leukemia (PMID: 30185218).
Cell line: HEK293 cells
Purification: coimmunoprecipitation; tandem affinity purification
Reference: PMID 20864041

Subunits (2):
- MAGEF1 (MAGE family member F1): Melanoma-associated antigen F1
- NSMCE1 (NSE1 component of SMC5/6 complex): Non-structural maintenance of chromosomes element 1 homolog
